Oncogenic EGFR signaling activates an mTORC2-NFKB pathway that promotes chemotherapy resistance
Oncogenic EGFR signaling activates an mTORC2-NF-κB pathway that promotes chemotherapy resistance. Kazuhiro Tanaka, et al. Cancer Discov. 2011 Nov 1;1(6):524-538. PMC3229221, F7

(A) EGFRvIII stimulates mTORC2 activity; PTEN suppressed it(B) mTORC2 promotes NF-κB activity.(C) mTORC2 mediates EGFRvIII-stimulated NF-κB activation promoting tumor growth, survival and chemotherapy resistance.

Automatic matches of the figure's words to Mus musculus gene names (unchecked): Pten, It, Rictor
